Lfng: innate immunity interactions
Curated in InnateDB. Organism: Mus musculus.

Stat5a interacts with Lfng (physical association; Lfng dna). chromatin immunoprecipitation assay, T-helper 2 cell, lung, PMID 24367028